MNXR180893: alpha-1,2-mannosyltransferase (doldpglcnacglcnacman(man(manman)manman)manmanman)

Reaction: dolichyl phosphate (MNXM1107957) + PP-Dol(-a1)GlcNAc(4-b1)GlcNAc(4-b1)Man[(6-a1)Man[(6-a1)Man(2-a1)Man](3-a1)Man(2-a1)Man](3-a1)Man(2-a1)Man(2-a1)Man (MNXM148449) = PP-Dol(-a1)GlcNAc(4-b1)GlcNAc(4-b1)Man[(6-a1)Man[(6-a1)Man](3-a1)Man(2-a1)Man](3-a1)Man(2-a1)Man(2-a1)Man (MNXM148453) + dolichyl beta-D-mannosyl phosphate (MNXM733595)
Not balanced or not checked.
Compounds:
- dolichyl phosphate (MNXM1107957; chebi:16214), C25H45O4P, charge 0, SMILES CC(C)=CCC/C(C)=C/CC/C(C)=C/CC/C(C)=C\CCC(C)CCOP(=O)(O)O
- PP-Dol(-a1)GlcNAc(4-b1)GlcNAc(4-b1)Man[(6-a1)Man[(6-a1)Man(2-a1)Man](3-a1)Man(2-a1)Man](3-a1)Man(2-a1)Man(2-a1)Man (MNXM148449; biggM:doldpglcnacglcnacman_man_manman_manman_manmanman)
- PP-Dol(-a1)GlcNAc(4-b1)GlcNAc(4-b1)Man[(6-a1)Man[(6-a1)Man](3-a1)Man(2-a1)Man](3-a1)Man(2-a1)Man(2-a1)Man (MNXM148453; biggM:doldpglcnacglcnacman_man_man_manman_manmanman)
- dolichyl beta-D-mannosyl phosphate (MNXM733595; chebi:17624), C31H55O9P, charge 0, SMILES CC(C)=CCC/C(C)=C/CC/C(C)=C/CC/C(C)=C\CCC(C)CCOP(=O)(O)O[C@@H]1O[C@H](CO)[C@@H](O)[C@H](O)[C@@H]1O

The same reaction in each source database:
- ModelSEED rxn35296 (alpha-1,2-mannosyltransferase (doldpglcnacglcnacman(man(manman)manman)manmanman); R_G12MT4): Dolichyl phosphate D-mannose + PP-Dol(-a1)GlcNAc(4-b1)GlcNAc(4-b1)Man[(6-a1)Man[(6-a1)Man](3-a1)Man(2-a1)Man](3-a1)Man(2-a1)Man(2-a1)Man = H+ + Dolichyl phosphate + PP-Dol(-a1)GlcNAc(4-b1)GlcNAc(4-b1)Man[(6-a1)Man[(6-a1)Man(2-a1)Man](3-a1)Man(2-a1)Man](3-a1)Man(2-a1)Man(2-a1)Man
